BMP2: innate immunity interactions
Curated in InnateDB. Organism: Homo sapiens.

- E2F1 phsically associates with BMP2 gene (physical association; BMP2 DNA). chromatin immunoprecipitation assay, epithelial cell, cervical cancer cell line, PMID 24912499